A KEGG reference pathway (all organisms)

Compounds:
- Cupreine (C06530)
- Chrysoidine free base (C14617)

Name of this pathway: Sulfonamide derivatives - sulfa drugs
KEGG reference pathway map07016
Class: Pathway map

Related pathways:
- Sulfonamide derivatives - hypoglycemic agents (map07018)

References:
- Sano T et al. [Medicinal Chemistry, an Introduction (7th ed)] (In Japanese) Nankodo (2002)
- Fukai S. [New Drugs Today (6th ed)] (In Japanese) Jiho (1995)
- Walter S. Drug Discovery: A History Wiley (2005)
